Ace: innate immunity interactions
Curated in InnateDB. Organism: Mus musculus.

- Cam1 physically associates with Ace (physical association). coimmunoprecipitation, epithelial cell, PMID 16096279